1-Acylglycerophosphoinositol (cpd12399) in ModelSEED biochemistry

formula C10H17O12PR, charge -1, mass 361.0; SMILES *C(=O)OC[C@@H](O)COP(=O)([O-])O[C@@H]1[C@H](O)[C@H](O)[C@@H](O)[C@H](O)[C@H]1O

Synonyms: (2R)-3-acyloxy-2-hydroxypropyl (1S,2R,3R,4S,5S,6R)-2,3,4,5,6-pentahydroxycyclohexyl phosphate; 1-Acyl-sn-glycero-3-phosphoinositol; 1-acyl-LPI(1-); 1-acyl-sn-glycero-3-phospho-1D-myo-inositol; 1-acyl-sn-phosphatidyl-1D-myo-inositol(1-); CPD-15180; a 1-acyl-sn-glycero-3-phospho-D-myo-inositol; a 1-acyl-sn-glycero-3-phospho-(1D-myo-inositol)

KEGG C03819; MetaCyc CPD-15180; ChEBI 64771

Formed in:
- H2O + 1-Phosphatidyl-myo-inositol <=> Carboxylic acid + 1-Acylglycerophosphoinositol (rxn06364, EC 3.1.1.52)
- H2O + Phosphatidylinositol <=> Carboxylic acid + 1-Acylglycerophosphoinositol (rxn39390)
- H2O + L-1-phosphatidyl-inositols <=> 1-Acylglycerophosphoinositol + Carboxylates (rxn48243, EC 3.1.1.52)
- H2O + L-1-phosphatidyl-inositols <=> Carboxylic acid + 1-Acylglycerophosphoinositol (rxn49179)
Consumed in:
- Acyl-CoA + 1-Acylglycerophosphoinositol <=> CoA + Phosphatidylinositol (rxn15902, EC 2.3.1.-)
- 1-Acylglycerophosphoinositol + ACYL-COA <=> CoA + L-1-phosphatidyl-inositols (rxn47968)
- H2O + 1-Acylglycerophosphoinositol <=> Carboxylic acid + sn-glycero-3-Phospho-1-inositol (rxn50126)
- 2 1-Acylglycerophosphoinositol <=> sn-glycero-3-Phospho-1-inositol + L-1-phosphatidyl-inositols (rxn50147)
- 1-Acylglycerophosphoinositol + an acyl-CoA <=> CoA + L-1-phosphatidyl-inositols (rxn50152)
- 1-Acylglycerophosphoinositol + (5Z,8Z,11Z,14Z,17Z)-Icosapentaenoyl-CoA <=> CoA + a 1-acyl-2-(5Z,8Z,11Z,14Z,17Z-eicosapentaenoyl)-sn-glycero-3-phospho-(1D-myo-inositol) (rxn50590)
- Arachidonyl-CoA + 1-Acylglycerophosphoinositol <=> CoA + a 1-acyl-2-(5Z,8Z,11Z,14Z-eicosatetraenoyl)-sn-glycero-3-phospho-(1D-myo-inositol) (rxn50591)
- Oleoyl-CoA + 1-Acylglycerophosphoinositol <=> CoA + a 1-acyl-2-(9Z-octadecenoyl)-sn-glycero-3-phospho-(1D-myo-inositol) (rxn50689)
- 1-Palmitoylglycerophosphocholine + 1-Acylglycerophosphoinositol <=> Glycerophosphocholine + a 1-acyl-2-hexadecanoyl-sn-glycero-3-phospho-(1D-myo-inositol) (rxn51375)
- strcoa + 1-Acylglycerophosphoinositol <=> CoA + a 1-acyl-2-octadecanoyl-sn-glycero-3-phospho-(1D-myo-inositol) (rxn51829)
- 1-Acylglycerophosphoinositol + a 1-acyl-sn-glycero-3-phosphocholine <=> Glycerophosphocholine + L-1-phosphatidyl-inositols (rxn51953)